MNXR183439: reaction in the MetaNetX namespace

Reaction: [Protein]-S-(long-chain-acyl)-L-cysteine (MNXM10583) + NADPH (MNXM738702) = NADP(+) (MNXM5) + Long-chain aldehyde (MNXM726975) + [Protein]-L-cysteine (MNXM73306)
Not balanced or not checked.
Compounds:
- [Protein]-S-(long-chain-acyl)-L-cysteine (MNXM10583; keggC:C03371), C7H9N2O3S*3, charge 0, SMILES [*]CCC(=O)SC[C@H](NC([*])=O)C(=O)N[*]
- NADPH (MNXM738702; chebi:57783), C21H26N7O17P3, charge -4, SMILES NC(=O)C1=CN([C@@H]2O[C@H](COP(=O)([O-])OP(=O)([O-])OC[C@H]3O[C@@H](N4C=NC5=C4N=CN=C5N)[C@H](OP(=O)([O-])[O-])[C@@H]3O)[C@@H](O)[C@H]2O)C=CC1
- NADP(+) (MNXM5; chebi:58349), C21H25N7O17P3, charge -3, SMILES NC(=O)C1=CC=C[N+]([C@@H]2O[C@H](COP(=O)([O-])OP(=O)([O-])OC[C@H]3O[C@@H](N4C=NC5=C4N=CN=C5N)[C@H](OP(=O)([O-])[O-])[C@@H]3O)[C@@H](O)[C@H]2O)=C1
- Long-chain aldehyde (MNXM726975; seedM:cpd11709), C3H5O*, charge 0, SMILES [*]CCC=O
- [Protein]-L-cysteine (MNXM73306; keggC:C02743), C4H6N2O2S*2, charge 0, SMILES [*]NC(=O)[C@H](CS)NC([*])=O

The same reaction in each source database:
- ModelSEED rxn40319: NADP + Long-chain aldehyde + Protein L-cysteine = NADPH + H+ + Acyl-protein thioester
